Hexose 1-phosphate (cpd00736) in ModelSEED biochemistry

formula C6H11O9P, charge -2, mass 259.0; SMILES O=P([O-])([O-])OC1OC(CO)C(O)C(O)C1O; InChIKey HXXFSFRBOHSIMQ-UHFFFAOYSA-L

Synonyms: a hexose 1-phosphate

KEGG C01002; MetaCyc Hexose-1-Phosphate

Consumed in:
- NTP + Hexose 1-phosphate <=> PPi + NDP-hexose (rxn02256, EC 2.7.7.28)
- Hexose 1-phosphate + Nucleoside-Triphosphates <=> PPi + NDP-hexose (rxn60033)